Pathway figure: Age-dependent electrical and morphological remodeling of the Drosophila heart caused by hERG/seizure mutations
Paper: Age-dependent electrical and morphological remodeling of the Drosophila heart caused by hERG/seizure mutations. Karen Ocorr, et al. PLoS Genet. 2017 May;13(5):e1006786. PMC5459509, Fig 12
Text mining of the figure suggests these Homo sapiens genes: GPC4, APC, RHO

Caption: (A) Schematic diagram of the Wnt signaling pathway highlighting the individual components showing significant down (green) or up (red) regulation in hearts from sei mutants compared to its WtCS background control. (B) Diastolic intervals in seits1/ pygo double heterozygotes are significantly longer than for seits1 and pygo single heterozygotes. (C) Systolic intervals in seits1/ pygo double heterozygotes are significantly longer than for seits1 and pygo single heterozygotes. (D) Fractional shortening, a measure of contractility, is significantly reduced in seits1/ pygo double heterozygotes compared to seits1 and pygo single heterozygotes. Significance was determined by one way ANOVA and Tukey’s post-hoc test; **p<0.01, ***p<0.001.
